Regulator: RGT1
Species: Saccharomyces cerevisiae S288C
Database: Saccharomyces Genome Database
Regulator gene: YKL038W, Rgt1p

Targets (9):
- MF(ALPHA)2 (YGL089C), Mf(Alpha)2p: microarray RNA expression level
- HXT1 (YHR094C), hexose transporter HXT1: chromatin immunoprecipitation-chip
- YKL177W: microarray RNA expression level
- STE3 (YKL178C), Ste3p: microarray RNA expression level
- YKR075C, uncharacterized protein: chromatin immunoprecipitation-chip
- ECM4 (YKR076W), S-glutathionyl-(chloro)hydroquinone reductase: chromatin immunoprecipitation-chip
- MET17 (YLR303W), bifunctional cysteine synthase/O-acetylhomoserine aminocarboxypropyltransferase MET17: microarray RNA expression level
- VPS17 (YOR132W), retromer subunit VPS17: microarray RNA expression level
- MF(ALPHA)1 (YPL187W), Mf(Alpha)1p: microarray RNA expression level
